Reaction: peptidyl amide (CHEBI:15722) => 2 peptidyl amide (CHEBI:15722)

Catalytic residues:
- His262 (His197 in PDB 1am2 chain A, CATH 2.170.16.10): electrostatic stabiliser, proton donor
- Asn263 (Asn198 in PDB 1am2 chain A, CATH 2.170.16.10), main-C: nucleophile, proton donor
- Asn263 (Asn198 in PDB 1am2 chain A, CATH 2.170.16.10): 
- Thr137 (Thr72 in PDB 1am2 chain A, CATH 2.170.16.10): electrostatic stabiliser
- Asn139 (Asn74 in PDB 1am2 chain A, CATH 2.170.16.10): electrostatic stabiliser
- His140 (His75 in PDB 1am2 chain A, CATH 2.170.16.10): electrostatic stabiliser, proton donor
- Cys66 (Ser1 in PDB 1am2 chain A, CATH 2.170.16.10): nucleophile, proton acceptor, proton donor
- Thr264: nucleophile
- Ser118 (Ser53 in PDB 1am2 chain A, CATH 2.170.16.10): electrostatic stabiliser
- Ser261 (Ser196 in PDB 1am2 chain A, CATH 2.170.16.10): activator, electrostatic stabiliser
- His252 (His187 in PDB 1am2 chain A, CATH 2.170.16.10): activator, proton acceptor
- Val247 (Val182 in PDB 1am2 chain A, CATH 2.170.16.10), main-N: electrostatic stabiliser

Mechanism proposal 1 (rating 3 of 3): After synthesis of a nascent protein an internal protein domain (termmed the intein) is excised from the precursor and the two external polypeptides (termed exteins) are ligated together through a peptide bond. Catalysis begins with cleavage of the N-extein-intein peptide bond by nucleophilic attack of the Cys at the intein N terminus on the immediate upstream carbonyl carbon. A tetrahedral intermediate is formed which then collapses with lysis of the C-N bond aided by donation of a proton by His75 and steric strain. The transition state is stabilised in an oxyanion hole formed by Thr72 and Asn74. Transfer of the N-extein to the side chain hydroxyl of the Thr199 at the N terminus of the C-extein follows. This forms a branched intermediate at the Thr199 residue. Cleavage of the intein-C-extein peptide bond occurs by cyclic imide formation of the C-terminal intein Asn198 residue. The tetrahedral intermediate formed by nucleophilic attack of the side chain N on the carbonly group collapses productively due to donation of a proton to the leaving amine group from His197. Thus the intein is lost from the protein with a C terminal succinimide group. The final stage of peptide bond formation may occur without the aid of catalysis. Nucleophilic attack of the newly released free N terminus of C-extein on the ester-linked N- and C-extein junction causes formation of a peptide linkage and reformation of the Thr199 residue.
Step 1. Cys1 performs a N-S switch by attacking the carbonly carbon of Ala0. The adjacent N-C bond is broken and a S-C bond is formed.
Step 2. His75 donates a proton causing the intermediate to collapse. Thr199 performs a nucleophilic attack on the carbonyl carbon of Ala0. Its inferred that the hydrogen from Thr199 is taken by the solution.
Step 3. His187 deprotonates Asn198 nitrogen side chain while Val182 stabilises the deprotonated nitrogen via its main chain amide. Asn198 then proceeds to attack the upstream carbonyl carbon between itself and Thr199. Creating a cyclic molecule and detaching Thr199 and C-extein from the rest of the intein.
Step 4. The last step is the O-N shift which proceeds by the main chain amide of Thr199 attacking the carbonyl carbon and breaking the C-O bond. This step is stabilised by a oxyanion hole made out of Asn74 and Thr72. Its inferred by the curator that the Thr199 oxygen receives its proton from the -NH2 group.
Chemical components: intramolecular nucleophilic addition, cyclisation, overall product formed, intermediate collapse, intermediate formation, proton transfer, intramolecular nucleophilic substitution
References: (PMID:8895558); (PMID:17544410); (PMID:9437427); (PMID:22179261)

The enzyme is GyrA intein (Class 1 intein) (EC 4.3.2.-), M-CSA entry 744. Reference protein: gyrA (P72065) of Mycobacterium xenopi.
Protein splicing is a post-translational process associated with several proteins from yeast, eubacteriae and the archae. Extein ligation differentiates protein splicing from other forms of self proteolysis such as the autocleavage function of glycosylasparaginase. The first intein to be discovered was the Saccharomyces cerevisiae VMA intein found to interrupt the 69,000 Mr catalytic subunit of vaculor H+-ATPase. The GyrA intein is 198 residues in length and lacks the normal endonuclease activity.
